# ExuR - Bacillales

Organism: Bacillales
Source: RegPrecise 3
Regulator type: Transcription factor
Regulation mode: repressor
Genomes: Bacillus subtilis subsp. subtilis str. 168 (10 genes); Bacillus licheniformis DSM 13 (5 genes); Bacillus pumilus SAFR-032 (4 genes); Bacillus amyloliquefaciens FZB42 (5 genes)
Most common sites: TTGTTAACGTTAACAT, ATGTTAACGTTAACAT, ATGTTAACGTTCACAT, TTGTTAACGTGAACAA

Regulated gene orthologs, most conserved first:
- uxaC (Uronate isomerase (EC 5.3.1.12)): 4 of 4 genomes (BSU12300, BLi03516, BPUM_2987, RBAM_012380)
- exuR (Transcriptional regulator of hexuronate utilization, LacI family): 4 of 4 genomes (BSU12370, BLi03514, BPUM_2986, RBAM_012400)
- uxaB (Altronate oxidoreductase (EC 1.1.1.58)): 4 of 4 genomes (BSU12380, BLi03513, BPUM_2985, RBAM_012410)
- uxaA (Altronate hydrolase (EC 4.2.1.7)): 4 of 4 genomes (BSU12390, BLi03512, BPUM_2984, RBAM_012420)
- exuM (Putative Na+:altronate/mannonate symporter): 3 of 4 genomes (BSU12310, BLi03515, RBAM_012390)
- yjmC (Ureidoglycolate dehydrogenase): 1 of 4 genomes (BSU12320)
- yjmD (Predicted mannuronate reductase (EC 1.1.1.131)): 1 of 4 genomes (BSU12330)
- uxuA (Mannonate dehydratase (EC 4.2.1.8)): 1 of 4 genomes (BSU12340)
- uxuB (D-mannonate oxidoreductase (EC 1.1.1.57)): 1 of 4 genomes (BSU12350)
- exuT (Hexuronate transporter): 1 of 4 genomes (BSU12360)

Biological process: Glucuronate utilization; Galacturonate utilization
Effector: Glucuronate; Galacturonate
Regulator family: LacI
